A KEGG ortholog group

## Functional classification
* KEGG Orthology (KO) > Not Included in Pathway or Brite > Unclassified: metabolism > Enzymes with EC numbers

Name of this ortholog: jasmonate 12-hydroxylase
KEGG ortholog K28523
Symbol: JOX
EC: 1.14.11.-

## Genes in model organisms
* Arabidopsis thaliana (thale cress): AT2G38240, AT3G11180, JRG21, AT5G05600
* Oryza sativa japonica (Japanese rice): 4327401, 4332499, 4337689, 9266684

## Cross-references
* GO: 0120091

## References
* Caarls L et al. Arabidopsis JASMONATE-INDUCED OXYGENASES down-regulate plant immunity by hydroxylation and inactivation of the hormone jasmonic acid. Proc Natl Acad Sci U S A 114:6388-6393 (2017) PMID:28559313
